Pathway figure: Diverse roles for ISGs in the IFN antiviral pathway
Paper: Interferon-stimulated genes and their antiviral effector functions. John W. Schoggins, et al. Curr Opin Virol. ;1(6):519-525. PMC3274382, F1
Possible Homo sapiens genes, matched automatically to the figure's text: STAT3, STAT1, STAT2, STAT5A, STAT4, STAT5B, STAT6

Caption: Diverse roles for ISGs in the IFN antiviral pathway. Incoming viruses are sensed by pattern reecognition receptors (PRR), leading to activation of interferon regulatory factors (IRFs) and transcriptional induction of IFNs. Antiviral IFNs signal through the JAK/STAT pathway to induce ISG production. ISGs can also be directly induced by some IRFs in an IFN-independent pathway (thin blue arrow). Some ISGs function to block virus replication (thick red bars), while others have the ability to promote or enhance replication of certain viruses (green arrow). A subset of ISGs are themselves components of the IFN pathway or promote its signaling (red dotted arrows). IFN also induces several negative regulators which can target PRR, IRFs, or JAK/STAT to dampen the response (thin red bars).
